MNXR171814: reaction in the MetaNetX namespace

Reaction: hexadecanoate (MNXM108) + H(+) (MNXM1) + 2-nonadioyl-sn-glycero-3-phosphocholine (MNXM478594) = 1-hexadecanoyl-2-nonadioyl-sn-glycero-3-phosphocholine (MNXM35365) + H2O (WATER)
Mass and charge balanced.
Compounds:
- hexadecanoate (MNXM108; chebi:7896), C16H31O2, charge -1, SMILES CCCCCCCCCCCCCCCC(=O)[O-]
- H(+) (MNXM1; mnx:PROTON), H, charge 1, SMILES [H+]
- 2-nonadioyl-sn-glycero-3-phosphocholine (MNXM478594; chebi:145780), C17H33NO9P, charge -1, SMILES C[N+](C)(C)CCOP(=O)([O-])OC[C@@H](CO)OC(=O)CCCCCCCC(=O)[O-]
- 1-hexadecanoyl-2-nonadioyl-sn-glycero-3-phosphocholine (MNXM35365; chebi:78207), C33H63NO10P, charge -1, SMILES CCCCCCCCCCCCCCCC(=O)OC[C@H](COP(=O)([O-])OCC[N+](C)(C)C)OC(=O)CCCCCCCC(=O)[O-]
- H2O (WATER; mnx:WATER), H2O, charge 0, SMILES [H]O[H]

The same reaction in each source database:
- Rhea 62464: 1-hexadecanoyl-2-nonadioyl-sn-glycero-3-phosphocholine + H2O = 2-nonadioyl-sn-glycero-3-phosphocholine + hexadecanoate + H(+)
